ACTA2: pathway-derived functional interactions
Reactome functional interaction network. Organism: Homo sapiens.

- ACTA2 is acted on by [catalysis, same complex, shared input] CTNNB1.
- ACTA2 is acted on by [catalysis, same complex] ARPC5.
- ACTA2 is acted on by [catalysis] ADAM17, ARPC4, MMP1, MMP13, MMP14, MMP15, MMP16, MMP19, MMP2, MMP20, MMP21, MMP23B, MMP24, MMP25, MMP27, MMP7, MMP8, MMP9, NFATC1, NFATC2, NFATC3, NFATC4, RAC1, RHOG, RHOJ, RHOQ.
- ACTA2 is functionally linked, without direction, to [same complex, shared input] AP2A1, AP2A2, CDH1, CDH10, CDH11, CDH12, CDH13, CDH15, CDH16, CDH17, CDH18, CDH19, CDH20, CDH22, CDH23, CDH24, CDH3, CDH4, CDH5, CDH6, CDH7, CDH8, CDH9, CDHR1, CDHR2, CELSR1, CELSR2, CELSR3, DCHS1, FAT1, FAT2, HIP1, HTT, MYH1, MYH10, MYH11, MYH13, MYH14, MYH2, MYH3, MYH4, MYH6, MYH7, MYH7B, MYH8, MYH9, PCDH1, PCDH10, PCDH11X, PCDH11Y, PCDH12, PCDH15, PCDH20, PCDH7, PCDH8, PCDH9, PCDHA1, PCDHA10, PCDHA11, PCDHA12, PCDHA13, PCDHA2, PCDHA3, PCDHA4, PCDHA5, PCDHA6, PCDHA7, PCDHA8, PCDHA9, PCDHAC1, PCDHAC2, PCDHB1, PCDHB10, PCDHB11, PCDHB12, PCDHB13, PCDHB14, PCDHB15, PCDHB16, PCDHB2, PCDHB3, PCDHB4, PCDHB5, PCDHB6, PCDHB7, PCDHB8, PCDHGA1, PCDHGA10, PCDHGA11, PCDHGA12, PCDHGA2, PCDHGA3, PCDHGA5, PCDHGA6, PCDHGA7, PCDHGA8, PCDHGB1, PCDHGB2, PCDHGB4, PCDHGB6, PCDHGB7, PCDHGC3, PCDHGC4, PCDHGC5.
- ACTA2 is functionally linked, without direction, to [same complex] ARPC1A, ARPC1B, ARPC5L, CTNNA1, CTNNA2, JUP.